Cyclic AMP
Cricetulus griseus, Comparative Toxicogenomics Database, MeSH D000242

Effects on cell and tissue processes:
- 3-(2-hydroxy-4-(1,1-dimethylheptyl)phenyl)-4-(3-hydroxypropyl)cyclohexanol inhibits the reaction [[Colforsin affects cAMP metabolic process] which results in increased abundance of Cyclic AMP], in CHO Cells (PMID 16157695)
- 7'-Isothiocyanato-11-hydroxy-1',1'-dimethylheptylhexahydrocannabinol analog inhibits the reaction [[Colforsin affects cAMP metabolic process] which results in increased abundance of Cyclic AMP], in CHO Cells (PMID 16157695)
- 7'-Isothiocyanato-11-hydroxy-1',1'-dimethylheptylhexahydrocannabinol inhibits the reaction [[Colforsin affects cAMP metabolic process] which results in increased abundance of Cyclic AMP], in CHO Cells (PMID 16157695)
- [Colforsin affects cAMP metabolic process] which results in increased abundance of Cyclic AMP, in CHO Cells (PMID 16157695)
- Dronabinol inhibits the reaction [[Colforsin affects cAMP metabolic process] which results in increased abundance of Cyclic AMP], in CHO Cells (PMID 16157695)
- [Colforsin inhibits the reaction [IGF1 results in increased cell chemotaxis]] which results in increased abundance of Cyclic AMP, in CHO Cells (PMID 15377280)
- [Dinoprostone inhibits the reaction [IGF1 results in increased cell chemotaxis]] which results in increased abundance of Cyclic AMP, in CHO Cells (PMID 15377280)
